2,3-Dihydroxy-4'-chlorobiphenyl (cpd03992) in ModelSEED biochemistry

formula C12H9ClO2, charge 0, mass 220.0; SMILES Oc1cccc(-c2ccc(Cl)cc2)c1O; InChIKey DVSRTUCUOATCJD-UHFFFAOYSA-N

KEGG C06586

Formed in:
- NAD + cis-2,3-Dihydro-2,3-dihydroxy-4'-chlorobiphenyl => NADH + H+ + 2,3-Dihydroxy-4'-chlorobiphenyl (rxn03556, EC 1.3.1.56)
Consumed in:
- O2 + 2,3-Dihydroxy-4'-chlorobiphenyl => H+ + 2-Hydroxy-6-oxo-6-(4'-chlorophenyl)-hexa-2,4-dienoate (rxn03559, EC 1.13.11.39)